MNXR147227: Phosphatidylcholine 1-acylhydrolase

Reaction: Lecithin (MNXM1107699) + H2O (WATER) = 3-Lysolecithin (MNXM733538) + Carboxylic acid (MNXM739620)
Not balanced or not checked.
Compounds:
- Lecithin (MNXM1107699; seedM:cpd11624), C10H18NO8P*2, charge 0, SMILES [*]C(=O)OCC(COP(=O)([O-])OCC[N+](C)(C)C)OC([*])=O
- H2O (WATER; mnx:WATER), H2O, charge 0, SMILES [H]O[H]
- 3-Lysolecithin (MNXM733538; seedM:cpd02603), C9H19NO7P*, charge 0, SMILES [*]C(=O)O[C@H](CO)COP(=O)([O-])OCC[N+](C)(C)C
- Carboxylic acid (MNXM739620; seedM:cpd00049), CHO2*, charge 0, SMILES [*]C(=O)O[H]
EC numbers: 3.1.1.32 (phospholipase A1)

The same reaction in each source database:
- ModelSEED rxn05966 (Phosphatidylcholine 1-acylhydrolase; R01314): H2O + Lecithin = Carboxylic acid + H+ + 3-Lysolecithin
